Caption: This schematic summarizes the mechanistic link between stroke and subsequent sleep disorders via gut-brain axis dysregulation. Following a stroke, brain damage induces HPA axis activation and autonomic dysfunction, which in turn disrupts the intestinal barrier and microbiota balance. The resulting gut leakage permits LPS translocation, triggering systemic inflammation through the TLR4/NF-kB pathway. This inflammation ultimately causes astrocyte dysfunction and sleep disturbances. The graphic also highlights potential intervention points, such as microbiota reconstitution and anti-inflammatory strategies
Paper: Research progress on the role of microbiome-immune-neurotransmitter network in post-stroke sleep disorders. Wanting Shi, et al. Front Aging Neurosci. 2025 Dec 01;17(NA). PMC12702958, F0
Pathway figure: This schematic summarizes the mechanistic link between stroke and subsequent sleep disorders via gut-brain axis dysregulation
